ID2 (inhibitor of DNA binding 2, dominant negative helix-loop-helix protein)
Signalling relations curated in SPIKE. Organism: Homo sapiens.

Member of: IDs (family)
Upstream: ZBTB16 activates (+) ID2 by transcription regulation [Doulatov 2009, PMID 19723763]
Upstream: HIF1A/ARNT regulates (effect not stated) ID2 by transcription regulation [Lofstedt 2004, PMID 15252039]
Upstream: TP53 activates (+) ID2 by transcription regulation [Hern?ndez-Vargas 2006, PMID 16557594]
Downstream: ID2 inhibits (-) ATOH1 by transcription regulation [Jones 2006, PMID 16407553]
Interacts with: PAX5 [PMID 11134340]; PAX2 [PMID 11134340]; MYF5 [PMID 9242638]; MYF6 [PMID 9242638]; RIF1 (Y2H) [PMID 17145710]; SREBF1 [PMID 10585876]; MYOD1 [PMID 1922066]; TCF3 [PMID 1922066]; TCF4 (IP) [PMID 8999959, 16189514]; UNC119 (IP) [PMID 16169070]; MSC (IP) [PMID 16189514]; HES1 [PMID 11756408]; ELK4 [PMID 10022839]; ADD1 (IP) [PMID 16189514]; RB1 [PMID 11034201]; RBL2 [PMID 11034201]; RBL1 [PMID 11034201]; LRIF1 (Y2H) [PMID 16169070]; ELK1 [PMID 11756408]; IFI16 [PMID 11940648]; PAX8 [PMID 11134340]; ELK3 [PMID 10022839]